NTRK3: innate immunity interactions
Curated in InnateDB. Organism: Homo sapiens.

NTRK3 interacts with LYL1 (physical association; NTRK3 dna). chromatin immunoprecipitation array, lymphocyte, chronic myeloid leukemia cell line, PMID 18160048
NTRK3 physically interacts with PTPN1 (physical interaction). peptide array, PMID 12237455; filter binding, PMID 12237455; unspecified method, PMID 12237455